Participants:
- zymosterol: CHEBI:18252; formula C27H44O, charge 0; SMILES CC(C)=CCC[C@@H](C)[C@H]1CC[C@H]2C3=C(CC[C@]12C)[C@@]1(C)CC[C@H](O)C[C@@H]1CC3
- an acyl-CoA [acyl-CoA(4−)]: CHEBI:58342; formula C22H31N7O17P3SR, charge -4; SMILES [1*]C(=O)SCCNC(=O)CCNC(=O)[C@H](O)C(C)(C)COP(=O)([O-])OP(=O)([O-])OC[C@H]1O[C@@H](n2cnc3c(N)ncnc32)[C@H](O)[C@@H]1OP(=O)([O-])[O-]
- zymosterol ester: CHEBI:52322; formula C28H43O2R, charge 0; SMILES [1*]C(=O)O[C@H]1CC[C@]2(C)C3=C(CC[C@H]2C1)[C@@H]1CC[C@H]([C@H](C)CCC=C(C)C)[C@@]1(C)CC3
- CoA [coenzyme A(4−)]: CHEBI:57287; formula C21H32N7O16P3S, charge -4; SMILES CC(C)(COP(=O)([O-])OP(=O)([O-])OC[C@H]1O[C@@H](n2cnc3c(N)ncnc32)[C@H](O)[C@@H]1OP(=O)([O-])[O-])[C@@H](O)C(=O)NCCC(=O)NCCS
Reaction SMILES (left to right): [H][C@@]12CCC3=C(CC[C@@]4(C)[C@@]3([H])CC[C@]4([H])[C@H](C)CCC=C(C)C)[C@@]1(C)CC[C@H](O)C2.[1*]C(=O)SCCNC(=O)CCNC(=O)[C@H](O)C(C)(C)COP(=O)([O-])OP(=O)([O-])OC[C@H]1O[C@@H](N2C=NC3=C2N=CN=C3N)[C@H](O)[C@@H]1OP(=O)([O-])[O-]>>[1*]C(=O)O[C@H]1CC[C@]2(C)C3=C(CC[C@@]2([H])C1)[C@]1([H])CC[C@]([H])([C@H](C)CCC=C(C)C)[C@@]1(C)CC3.CC(C)(COP(=O)([O-])OP(=O)([O-])OC[C@H]1O[C@@H](N2C=NC3=C2N=CN=C3N)[C@H](O)[C@@H]1OP(=O)([O-])[O-])[C@@H](O)C(=O)NCCC(=O)NCCS
Status: approved, chemically balanced.

Enzymes curated in Swiss-Prot (1 proteins, 1 organisms):
- Saccharomyces cerevisiae (strain ATCC 204508 / S288c) (Baker's yeast): ARE2, Sterol O-acyltransferase 2 (P53629; physiological direction left-to-right; experimental; PMID:10672016)

Literature: PMID:10672016

These participants make up RHEA:41476: zymosterol + an acyl-CoA = zymosterol ester + CoA
